Causal activity model. Organism: Mus musculus.

1. nucleotide-sugar transmembrane transporter activity, enabled by Slc35d2 [sequence orthology: PMID 15082721]
   ends in: Golgi apparatus [PMID 15082721]
   occurs in: Golgi apparatus [PMID 15607426]
   primary input: UDP-D-glucose(2-) [PMID 15082721]
   starts from: cytosol [PMID 15082721]
   provides input for step 4 (Ext1 glucuronosyl-N-acetylglucosaminyl-proteoglycan 4-alpha-N-acetylglucosaminyltransferase activity); step 3 (Ext2 glucuronosyl-N-acetylglucosaminyl-proteoglycan 4-alpha-N-acetylglucosaminyltransferase activity)
2. nucleotide-sugar transmembrane transporter activity, enabled by Slc35d2 [sequence orthology: PMID 15082721]
   ends in: Golgi apparatus [PMID 15082721]
   occurs in: Golgi apparatus [PMID 15607426]
   primary input: UDP-N-acetyl-alpha-D-glucosamine(2-) [PMID 15082721]
   starts from: cytosol [PMID 15082721]
   provides input for step 4 (Ext1 glucuronosyl-N-acetylglucosaminyl-proteoglycan 4-alpha-N-acetylglucosaminyltransferase activity); step 3 (Ext2 glucuronosyl-N-acetylglucosaminyl-proteoglycan 4-alpha-N-acetylglucosaminyltransferase activity)
3. glucuronosyl-N-acetylglucosaminyl-proteoglycan 4-alpha-N-acetylglucosaminyltransferase activity, enabled by Ext2 [genetic interaction: PMID 10639137]
   occurs in: Golgi apparatus [PMID 10639137]
   part of: heparan sulfate proteoglycan biosynthetic process [PMID 10639137]
   provides input for step 6 (Ext1 N-acetylglucosaminyl-proteoglycan 4-beta-glucuronosyltransferase activity); step 5 (Ext2 N-acetylglucosaminyl-proteoglycan 4-beta-glucuronosyltransferase activity)
4. glucuronosyl-N-acetylglucosaminyl-proteoglycan 4-alpha-N-acetylglucosaminyltransferase activity, enabled by Ext1 [genetic interaction: PMID 10639137]
   occurs in: Golgi apparatus [PMID 10639137]
   part of: heparan sulfate proteoglycan biosynthetic process [PMID 10639137, PMID 30377379]
   provides input for step 6 (Ext1 N-acetylglucosaminyl-proteoglycan 4-beta-glucuronosyltransferase activity); step 5 (Ext2 N-acetylglucosaminyl-proteoglycan 4-beta-glucuronosyltransferase activity)
5. N-acetylglucosaminyl-proteoglycan 4-beta-glucuronosyltransferase activity, enabled by Ext2 [genetic interaction: PMID 10639137]
   occurs in: Golgi apparatus [PMID 10639137]
   part of: heparan sulfate proteoglycan biosynthetic process [PMID 10639137]
   provides input for step 8 (Ext1 glucuronosyl-N-acetylglucosaminyl-proteoglycan 4-alpha-N-acetylglucosaminyltransferase activity); step 7 (Ext2 glucuronosyl-N-acetylglucosaminyl-proteoglycan 4-alpha-N-acetylglucosaminyltransferase activity)
6. N-acetylglucosaminyl-proteoglycan 4-beta-glucuronosyltransferase activity, enabled by Ext1 [genetic interaction: PMID 10639137]
   occurs in: Golgi apparatus [PMID 10639137]
   part of: heparan sulfate proteoglycan biosynthetic process [PMID 10639137]
   provides input for step 8 (Ext1 glucuronosyl-N-acetylglucosaminyl-proteoglycan 4-alpha-N-acetylglucosaminyltransferase activity); step 7 (Ext2 glucuronosyl-N-acetylglucosaminyl-proteoglycan 4-alpha-N-acetylglucosaminyltransferase activity)
7. glucuronosyl-N-acetylglucosaminyl-proteoglycan 4-alpha-N-acetylglucosaminyltransferase activity, enabled by Ext2 [genetic interaction: PMID 10639137]
   occurs in: Golgi apparatus [PMID 10639137]
   part of: heparan sulfate proteoglycan biosynthetic process [PMID 10639137]
   provides input for step 10 (Ext1 N-acetylglucosaminyl-proteoglycan 4-beta-glucuronosyltransferase activity); step 9 (Ext2 N-acetylglucosaminyl-proteoglycan 4-beta-glucuronosyltransferase activity)
8. glucuronosyl-N-acetylglucosaminyl-proteoglycan 4-alpha-N-acetylglucosaminyltransferase activity, enabled by Ext1 [genetic interaction: PMID 10639137]
   occurs in: Golgi apparatus [PMID 10639137]
   part of: heparan sulfate proteoglycan biosynthetic process [PMID 10639137]
   provides input for step 10 (Ext1 N-acetylglucosaminyl-proteoglycan 4-beta-glucuronosyltransferase activity); step 9 (Ext2 N-acetylglucosaminyl-proteoglycan 4-beta-glucuronosyltransferase activity)
9. N-acetylglucosaminyl-proteoglycan 4-beta-glucuronosyltransferase activity, enabled by Ext2 [genetic interaction: PMID 10639137]
   occurs in: Golgi apparatus [PMID 10639137]
   part of: heparan sulfate proteoglycan biosynthetic process [PMID 10639137]
   provides input for step 17 (Ndst2 heparan sulfate N-sulfotransferase activity); step 16 (Ndst3 heparan sulfate N-sulfotransferase activity); step 14 (Ndst1 N-acetylglucosamine deacetylase activity); step 13 (Ndst2 N-acetylglucosamine deacetylase activity); step 12 (Ndst3 N-acetylglucosamine deacetylase activity); step 11 (Ndst4 N-acetylglucosamine deacetylase activity)
10. N-acetylglucosaminyl-proteoglycan 4-beta-glucuronosyltransferase activity, enabled by Ext1 [genetic interaction: PMID 10639137]
   occurs in: Golgi apparatus [PMID 10639137]
   part of: heparan sulfate proteoglycan biosynthetic process [PMID 10639137]
   provides input for step 14 (Ndst1 N-acetylglucosamine deacetylase activity); step 13 (Ndst2 N-acetylglucosamine deacetylase activity); step 12 (Ndst3 N-acetylglucosamine deacetylase activity); step 11 (Ndst4 N-acetylglucosamine deacetylase activity)
11. N-acetylglucosamine deacetylase activity, enabled by Ndst4 [direct assay: PMID 11087757]
   part of: heparan sulfate proteoglycan biosynthetic process
   provides input for step 18 (Ndst1 heparan sulfate N-sulfotransferase activity); step 17 (Ndst2 heparan sulfate N-sulfotransferase activity); step 16 (Ndst3 heparan sulfate N-sulfotransferase activity); step 15 (Ndst4 heparan sulfate N-sulfotransferase activity)
12. N-acetylglucosamine deacetylase activity, enabled by Ndst3 [direct assay: PMID 11087757]
   part of: heparan sulfate proteoglycan biosynthetic process [PMID 18385133]
   provides input for step 18 (Ndst1 heparan sulfate N-sulfotransferase activity); step 17 (Ndst2 heparan sulfate N-sulfotransferase activity); step 16 (Ndst3 heparan sulfate N-sulfotransferase activity); step 15 (Ndst4 heparan sulfate N-sulfotransferase activity)
13. N-acetylglucosamine deacetylase activity, enabled by Ndst2 [direct assay: PMID 11087757, PMID 18487608, PMID 27387504, PMID 8294485]
   occurs in: Golgi apparatus [PMID 10639137, PMID 24326668, PMID 8294485]
   part of: heparan sulfate proteoglycan biosynthetic process [PMID 18487608, PMID 27387504, PMID 30377379, PMID 8294485]
   provides input for step 18 (Ndst1 heparan sulfate N-sulfotransferase activity); step 17 (Ndst2 heparan sulfate N-sulfotransferase activity); step 16 (Ndst3 heparan sulfate N-sulfotransferase activity); step 15 (Ndst4 heparan sulfate N-sulfotransferase activity)
14. N-acetylglucosamine deacetylase activity, enabled by Ndst1 [direct assay: PMID 11087757, PMID 18487608]
   occurs in: Golgi apparatus [PMID 11687650]
   part of: heparan sulfate proteoglycan biosynthetic process [PMID 18385133, PMID 18487608, PMID 23846497, PMID 30377379]
   provides input for step 18 (Ndst1 heparan sulfate N-sulfotransferase activity); step 17 (Ndst2 heparan sulfate N-sulfotransferase activity); step 16 (Ndst3 heparan sulfate N-sulfotransferase activity); step 15 (Ndst4 heparan sulfate N-sulfotransferase activity)
15. heparan sulfate N-sulfotransferase activity, enabled by Ndst4 [direct assay: PMID 11087757]
   occurs in: Golgi apparatus
   part of: heparan sulfate proteoglycan biosynthetic process
   provides input for step 19 (Glce heparosan-N-sulfate-glucuronate 5-epimerase activity)
16. heparan sulfate N-sulfotransferase activity, enabled by Ndst3 [direct assay: PMID 11087757]
   occurs in: Golgi apparatus
   part of: heparan sulfate proteoglycan biosynthetic process [PMID 18385133]
   provides input for step 19 (Glce heparosan-N-sulfate-glucuronate 5-epimerase activity)
17. heparan sulfate N-sulfotransferase activity, enabled by Ndst2 [direct assay: PMID 11087757, PMID 18487608, PMID 27387504, PMID 8294485]
   occurs in: Golgi apparatus [PMID 24326668, PMID 8294485]
   part of: heparan sulfate proteoglycan biosynthetic process [PMID 18487608, PMID 27387504, PMID 8294485]
   provides input for step 19 (Glce heparosan-N-sulfate-glucuronate 5-epimerase activity)
18. heparan sulfate N-sulfotransferase activity, enabled by Ndst1 [direct assay: PMID 11087757, PMID 18487608]
   occurs in: Golgi apparatus
   part of: heparan sulfate proteoglycan biosynthetic process [PMID 18385133, PMID 18487608, PMID 23846497]
   provides input for step 19 (Glce heparosan-N-sulfate-glucuronate 5-epimerase activity)
19. heparosan-N-sulfate-glucuronate 5-epimerase activity, enabled by Glce [direct assay: PMID 11279150]
   occurs in: Golgi apparatus [PMID 11279150, PMID 11687650]
   part of: heparan sulfate proteoglycan biosynthetic process [PMID 11279150, PMID 30377379]
   provides input for step 20 (Hs2st1 heparan sulfate 2-sulfotransferase activity)
20. heparan sulfate 2-sulfotransferase activity, enabled by Hs2st1 [direct assay, mutant phenotype: PMID 15226404, PMID 19889634]
   occurs in: Golgi apparatus [PMID 11687650, PMID 15226404, PMID 24326668]
   part of: heparan sulfate proteoglycan biosynthetic process [PMID 19889634, PMID 30377379]
   provides input for step 27 (Hs3st1 [heparan sulfate]-glucosamine 3-sulfotransferase activity); step 26 (Hs3st6 [heparan sulfate]-glucosamine 3-sulfotransferase activity); step 25 (Hs3st5 [heparan sulfate]-glucosamine 3-sulfotransferase activity); step 24 (Hs3st2 [heparan sulfate]-glucosamine 3-sulfotransferase activity); step 23 (Hs3st3a1 [heparan sulfate]-glucosamine 3-sulfotransferase activity); step 22 (Hs3st3b1 [heparan sulfate]-glucosamine 3-sulfotransferase activity); step 21 (Hs3st4 [heparan sulfate]-glucosamine 3-sulfotransferase activity)
21. [heparan sulfate]-glucosamine 3-sulfotransferase activity, enabled by Hs3st4 [sequence orthology: PMID 14602711]
   occurs in: Golgi apparatus
   part of: heparan sulfate proteoglycan biosynthetic process [PMID 30377379]
   provides input for step 28 (Glce heparosan-N-sulfate-glucuronate 5-epimerase activity)
22. [heparan sulfate]-glucosamine 3-sulfotransferase activity, enabled by Hs3st3b1 [direct assay: PMID 10520990]
   occurs in: Golgi apparatus
   part of: heparan sulfate proteoglycan biosynthetic process [PMID 10520990]
   provides input for step 28 (Glce heparosan-N-sulfate-glucuronate 5-epimerase activity)
23. [heparan sulfate]-glucosamine 3-sulfotransferase activity, enabled by Hs3st3a1 [sequence orthology: PMID 9988768]
   occurs in: Golgi apparatus
   part of: heparan sulfate proteoglycan biosynthetic process [PMID 34653670]
   provides input for step 28 (Glce heparosan-N-sulfate-glucuronate 5-epimerase activity)
24. [heparan sulfate]-glucosamine 3-sulfotransferase activity, enabled by Hs3st2 [sequence orthology: PMID 9988768]
   occurs in: Golgi apparatus
   part of: heparan sulfate proteoglycan biosynthetic process [PMID 26731579]
   provides input for step 28 (Glce heparosan-N-sulfate-glucuronate 5-epimerase activity)
25. [heparan sulfate]-glucosamine 3-sulfotransferase activity, enabled by Hs3st5 [sequence orthology: PMID 12907690]
   occurs in: Golgi apparatus
   part of: heparan sulfate proteoglycan biosynthetic process [PMID 12907690]
   provides input for step 28 (Glce heparosan-N-sulfate-glucuronate 5-epimerase activity)
26. [heparan sulfate]-glucosamine 3-sulfotransferase activity, enabled by Hs3st6 [direct assay: PMID 15303968]
   occurs in: Golgi apparatus
   part of: heparan sulfate proteoglycan biosynthetic process [PMID 15303968]
   provides input for step 28 (Glce heparosan-N-sulfate-glucuronate 5-epimerase activity)
27. [heparan sulfate]-glucosamine 3-sulfotransferase activity, enabled by Hs3st1 [direct assay: PMID 11087757, PMID 9346953]
   occurs in: Golgi apparatus [PMID 24326668, PMID 30794825]
   part of: heparan sulfate proteoglycan biosynthetic process [PMID 24247246, PMID 30377379, PMID 9346953]
   provides input for step 28 (Glce heparosan-N-sulfate-glucuronate 5-epimerase activity)
28. heparosan-N-sulfate-glucuronate 5-epimerase activity, enabled by Glce [direct assay: PMID 11279150]
   occurs in: Golgi apparatus [PMID 11279150, PMID 11687650]
   part of: heparan sulfate proteoglycan biosynthetic process [PMID 11279150]
   provides input for step 31 (Hs6st1 heparan sulfate 6-sulfotransferase activity); step 30 (Hs6st3 heparan sulfate 6-sulfotransferase activity); step 29 (Hs6st2 heparan sulfate 6-sulfotransferase activity)
29. heparan sulfate 6-sulfotransferase activity, enabled by Hs6st2 [direct assay: PMID 12611590, PMID 15226404]
   occurs in: Golgi apparatus [PMID 15226404]
   part of: heparan sulfate proteoglycan biosynthetic process [PMID 12611590, PMID 15226404, PMID 30377379]
30. heparan sulfate 6-sulfotransferase activity, enabled by Hs6st3 [direct assay: PMID 12611590, PMID 15226404]
   occurs in: Golgi apparatus [PMID 15226404]
   part of: heparan sulfate proteoglycan biosynthetic process [PMID 12611590, PMID 15226404]
31. heparan sulfate 6-sulfotransferase activity, enabled by Hs6st1 [direct assay: PMID 12611590, PMID 15226404]
   occurs in: Golgi apparatus [PMID 15226404, PMID 24326668]
   part of: heparan sulfate proteoglycan biosynthetic process [PMID 12611590, PMID 15226404, PMID 30377379]

Gene products: Ext1, Ext2, Glce, Hs2st1, Hs3st1, Hs3st2, Hs3st3a1, Hs3st3b1, Hs3st4, Hs3st5, Hs3st6, Hs6st1, Hs6st2, Hs6st3, Ndst1, Ndst2, Ndst3, Ndst4, Slc35d2

Model: Heparan sulfate proteoglycan biosynthetic process (Mouse)
Sourced from: gomodel:R-HSA-2022928